Vps72 (MGI:MGI:1202305)
GO-CAM causal activity model. Organism: Mus musculus.

Annotated activities:
- Vps72 acts causally upstream of or within somatic stem cell population maintenance (acts on population of hematopoietic stem cell) [direct assay: PMID 19379700]